N(7)-methylguanine-tRNA biosynthesis in Buchnera aphidicola subsp. Acyrthosiphon pisum (strain APS) (Acyrthosiphon pisum symbiotic bacterium)

Class: tRNA modification

Member: tRNA (guanine-N(7)-)-methyltransferase, gene trmB (BU551), UniProt P57616, EC 2.1.1.33
  guanosine(46) in tRNA + S-adenosyl-L-methionine = N(7)-methylguanosine(46) in tRNA + S-adenosyl-L-homocysteine [RHEA:42708]
  Function: Catalyzes the formation of N(7)-methylguanine at position 46 (m7G46) in tRNA.
  Evidence for the pathway: by sequence model
